Pathway figure: Signaling pathways mediating the dual roles of senescence-associated inflammatory cytokines in cancer development
Paper: Inflammatory Signaling and Cellular Senescence. Jian-Lin Ren, et al. Cell Signal. ;21(3):378-383. PMC2870712, F1
Possible Homo sapiens genes, matched automatically to the figure's text: CXCL8, CXCL13, CXCL5, CXCL2, CXCL11, CXCL10, CXCL1, CXCL3, IL6, MAPK14, PPBP, MAPK11, CXCL12, CXCL6, CXCL9, CXCL14, CXCR2, TP53, MAPK13, PF4, MAPK12

Caption: Signaling pathways mediating the dual roles of senescence-associated inflammatory cytokines in cancer development. The senescence stimuli, such as telomere attrition, activated oncogenes, DNA damage, initially activate C/EBPβ, NF-κB, and p38 through mechanisms yet to be identified, leading to increased expression of IL-6. IL-6 in turn induces the expression levels of other inflammatory cytokines and chemokines including those binding to the CXCR2 receptor. The senescence signals also induce the expression level of CXCR2, which is activated in the presence of the increased amount of CXCR2 ligands. The induced CXCR2 activates the senescence effectors, such as p15INK4B, p16INK4A and the p53/p21WAF1 circuit, triggering cellular senescence. Within the pathway, C/EBPβ and IL-6 form a positive feedback loop, as C/EBPβ mediates the increased expression of TL-6, and the induction of C/EBPβ requires TL-6. Moreover, C/EBPβ directly stimulates the transcription of not only IL-6, but also the cytokines that are induced by IL-6. While the function of IL-6 in the execution of senescence is mainly mediated by an autocrine effect, a paracrine pathway at least partly contributes to the role of IL-8 and other CXCR2 ligands in senescence. The inflammatory cytokines secreted to the extracellular compartment by senescent cells also have paracrine functions. They mediate the clearance of tumors by recruiting host immune cells to tumor tissues. In addition, the inflammatory cytokines provide a cancer-promoting microenvironment for nearby tumors by enhancing angiogenesis, tumor cell proliferation and survival, and tumor invasion and metastasis.
